TARS3 (Homo sapiens): relations recorded in Comparative Toxicogenomics Database
Gene-to-gene relations here were derived automatically, often by joining two papers through a shared chemical. They need not mean that one gene acts on the other.

TARS3 has its expression controlled by NOG [PMID 27188386]; TGFB1 [PMID 30165855].
TARS3 is affected by 17beta-estradiol [PMID 30165855]; N(alpha)-methyl-L-tryptophan [PMID 31054353]; all-trans-retinoic acid [PMID 33167477]; benzo[a]pyrene [PMID 27901495]; bisphenol A [PMID 22576693, 25181051, 28505145, 30248606, 31715268]; cadmium atom [PMID 35301059]; cisplatin [PMID 27392435]; copper(II) sulfate [PMID 19549813]; dicrotophos [PMID 28302478]; dorsomorphin [PMID 27188386]; formaldehyde [PMID 23649840]; methyl methanesulfonate [PMID 23649840, 26011545]; paracetamol [PMID 21420995, 33387578]; trichostatin A [PMID 26272509, 27188386].